Organism: Haemophilus influenzae (strain 86-028NP)

Sub-pathway: pyridoxal 5'-phosphate from pyridoxamine 5'-phosphate
Step 1 of 1: Pyridoxine/pyridoxamine 5'-phosphate oxidase, gene pdxH (NTHI1032), UniProt Q4QM38, EC 1.4.3.5
  pyridoxamine 5'-phosphate + O2 + H2O = pyridoxal 5'-phosphate + H2O2 + NH4(+) [RHEA:15817]
  pyridoxine 5'-phosphate + O2 = pyridoxal 5'-phosphate + H2O2 [RHEA:15149]
  Cofactors: FMN
  Function: Catalyzes the oxidation of either pyridoxine 5'-phosphate (PNP) or pyridoxamine 5'-phosphate (PMP) into pyridoxal 5'-phosphate (PLP).
  Evidence for the pathway: by sequence model

Sub-pathway: pyridoxal 5'-phosphate from pyridoxine 5'-phosphate
Step 1 of 1: Pyridoxine/pyridoxamine 5'-phosphate oxidase, gene pdxH (NTHI1032), UniProt Q4QM38, EC 1.4.3.5
  pyridoxamine 5'-phosphate + O2 + H2O = pyridoxal 5'-phosphate + H2O2 + NH4(+) [RHEA:15817]
  pyridoxine 5'-phosphate + O2 = pyridoxal 5'-phosphate + H2O2 [RHEA:15149]
  Cofactors: FMN
  Evidence for the pathway: by sequence model

Pathway: pyridoxal 5'-phosphate salvage (cofactor metabolism) in Haemophilus influenzae (strain 86-028NP).
